Mycotoxin biosynthesis in Thermothelomyces thermophilus (strain ATCC 42464 / BCRC 31852 / DSM 1799) (Sporotrichum thermophile)

Class: Mycotoxin biosynthesis

Member: Hybrid PKS-NRPS synthetase mycA, gene mycA, UniProt G2Q9A5, EC 2.3.1.-, 6.3.2.-
  L-leucine + 8 malonyl-CoA + 4 S-adenosyl-L-methionine + 9 NADPH + ATP + 12 H(+) => (5S)-5-(2-methylpropyl)-3-[(2E,6R,8E,10E,12E)-6,8,10,12-tetramethyltetradeca-2,8,10,12-tetraenoyl]-2,5-dihydro-1H-pyrrol-2-one + AMP + 4 S-adenosyl-L-homocysteine + 8 CO2 + diphosphate + 9 NADP(+) + 8 CoA + 7 H2O [RHEA:67288] PMID:27960349
  Function: Hybrid PKS-NRPS synthetase; part of the gene cluster that mediates the biosynthesis of myceliothermophins, mycotoxins that contain a trans-fused decalin ring system connected to a conjugated 3-pyrrolin-2-one moiety and that have potential anti-tumor properties (PubMed:27960349). The polyketide synthase module (PKS) of the PKS-NRPS mycA is responsible for the synthesis of the octaketide backbone (PubMed:27960349). The downstream nonribosomal peptide synthetase (NRPS) module then amidates the carboxyl end of the octaketide with a leucine (PubMed:27960349). A reductase-like domain (R) at the C-terminus catalyzes the reductive release of the polyketide-amino acid intermediate (PubMed:27960349). Because mycA lacks a designated enoylreductase (ER) domain, the required activity is provided the enoyl reductase mycC (PubMed:27960349). Following mycA-catalyzed construction and release of aminoacyl polyketide aldehyde, Knoevenagel condensation yields the expected ketone (PubMed:27960349). This C18 keto acyclic precursor is the substrate of the Diels-Alderase mycB, that catalyzes the Diels-Alder cycloaddition to produce myceliothermophin E (PubMed:27960349). A yet unknown oxygenase involved in the production of myceliothermophin A, via substitution with a hydroxyl group at the C21, has still to be identified (PubMed:27960349).
  Evidence for the pathway: experimental (PMID:27960349)
Member: Diels-Alderase mycB, gene mycB, UniProt G2Q9A6, EC 5.5.1.-
  (5S)-5-(2-methylpropyl)-3-[(2E,6R,8E,10E,12E)-6,8,10,12-tetramethyltetradeca-2,8,10,12-tetraenoyl]-2,5-dihydro-1H-pyrrol-2-one => (5S)-3-[(1S,2R,4aR,6R,8aS)-2-(but-2-en-2-yl)-3,4a,6-trimethyl-1,2,4a,5,6,7,8,8a-octahydronaphthalene-1-carbonyl]-5-(2-methylpropyl)-2,5-dihydro-1H-pyrrol-2-one [RHEA:67308] PMID:27960349
  (5Z)-5-(2-methylpropylidene)-3-[(2E,6R,8E,10E,12E)-6,8,10,12-tetramethyltetradeca-2,8,10,12-tetraenoyl]-2,5-dihydro-1H-pyrrol-2-one => myceliothermophin E [RHEA:67312] PMID:27960349
  Function: Diels-Alderase; part of the gene cluster that mediates the biosynthesis of myceliothermophins, mycotoxins that contain a trans-fused decalin ring system connected to a conjugated 3-pyrrolin-2-one moiety and that have potential anti-tumor properties (PubMed:27960349). The polyketide synthase module (PKS) of the PKS-NRPS mycA is responsible for the synthesis of the octaketide backbone (PubMed:27960349). The downstream nonribosomal peptide synthetase (NRPS) module then amidates the carboxyl end of the octaketide with a leucine (PubMed:27960349). A reductase-like domain (R) at the C-terminus catalyzes the reductive release of the polyketide-amino acid intermediate (PubMed:27960349). Because mycA lacks a designated enoylreductase (ER) domain, the required activity is provided the enoyl reductase mycC (PubMed:27960349). Following mycA-catalyzed construction and release of aminoacyl polyketide aldehyde, Knoevenagel condensation yields the expected ketone (PubMed:27960349). This C18 keto acyclic precursor is the substrate of the Diels-Alderase mycB, that catalyzes the Diels-Alder cycloaddition to produce myceliothermophin E (PubMed:27960349). A yet unknown oxygenase involved in the production of myceliothermophin A, via substitution with a hydroxyl group at the C21, has still to be identified (PubMed:27960349).
  Evidence for the pathway: experimental (PMID:27960349)
Member: Trans-enoyl reductase mycC, gene mycC, UniProt G2Q9A7, EC 1.-.-.-
  L-leucine + 8 malonyl-CoA + 4 S-adenosyl-L-methionine + 9 NADPH + ATP + 12 H(+) => (5S)-5-(2-methylpropyl)-3-[(2E,6R,8E,10E,12E)-6,8,10,12-tetramethyltetradeca-2,8,10,12-tetraenoyl]-2,5-dihydro-1H-pyrrol-2-one + AMP + 4 S-adenosyl-L-homocysteine + 8 CO2 + diphosphate + 9 NADP(+) + 8 CoA + 7 H2O [RHEA:67288] PMID:27960349
  Evidence for the pathway: experimental (PMID:27960349)
